EC 3.2.1.115: branched-dextran exo-1,2-alpha-glucosidase

Reaction catalysed:
- Hydrolysis of (1->2)-alpha-D-glucosidic linkages at the branch points of dextrans and related polysaccharides, producing free D-glucose
Other names: dextran alpha-1,2 debranching enzyme
Comments:
- Has a much lower activity with kojibiose and kojitriose.
Class: Hydrolases (EC 3.-.-.-) > Glycosylases (EC 3.2.-.-) > Glycosidases, i.e. enzymes hydrolyzing O- and S-glycosyl compounds (EC 3.2.1.-)
